Escherichia coli str. B substr. BL21(DE3) (BioModels MODEL2408040002): Lysine biosynthesis
Organism: Escherichia coli
8 reactions and 13 genes.
The model assigns no subsystems; reactions are grouped by the KEGG pathway of their KEGG reaction, so a group may be only a fragment of its pathway.

1. Succinyl-diaminopimelate desuccinylase (SDPDS), EC 3.5.1.18
   H2O + N-Succinyl-LL-2,6-diaminoheptanedioate → LL-2,6-Diaminoheptanedioate + Succinate  (cytosol)
   Genes: dapE
   Rhea 22608, 22609; KEGG R02734; MetaNetX MNXR104300

2. Diaminopimelate epimerase (DAPE), EC 5.1.1.7
   LL-2,6-Diaminoheptanedioate ⇌ Meso-2,6-Diaminoheptanedioate  (cytosol)
   Genes: dapF
   Rhea 15393, 15394; KEGG R02735; MetaNetX MNXR97143

3. Diaminopimelate decarboxylase (DAPDC), EC 4.1.1.20
   Meso-2,6-Diaminoheptanedioate + H+ → CO2 + L-Lysine  (cytosol)
   Genes: lysA
   Rhea 15101, 15102; KEGG R00451; MetaNetX MNXR97141

4. Succinyldiaminopimelate transaminase (SDPTA), EC 2.6.1.17
   2-Oxoglutarate + N-Succinyl-LL-2,6-diaminoheptanedioate ⇌ L-Glutamate + N-Succinyl-2-L-amino-6-oxoheptanedioate  (cytosol)
   Genes: gabT or puuE or argD or astC or serC
   Rhea 11960, 11961; KEGG R04475; MetaNetX MNXR104301

5. Aspartate kinase (ASPK), EC 2.7.2.4
   L-Aspartate + ATP ⇌ 4-Phospho-L-aspartate + ADP  (cytosol)
   Genes: metL or thrA or lysC
   Rhea 23776, 23777; KEGG R00480; MetaNetX MNXR96085

6. Aspartate-semialdehyde dehydrogenase (ASAD), EC 1.2.1.11
   L-Aspartate 4-semialdehyde + NADP+ + Phosphate ⇌ 4-Phospho-L-aspartate + H+ + NADPH  (cytosol)
   Genes: asd
   Rhea 24284, 24285; KEGG R02291; MetaNetX MNXR96039

7. Homoserine dehydrogenase (NADPH) (HSDy), EC 1.1.1.3
   L-Homoserine + NADP+ ⇌ L-Aspartate 4-semialdehyde + H+ + NADPH  (cytosol)
   Genes: metL or thrA
   Rhea 15761, 15762; KEGG R01775; MetaNetX MNXR100734

8. Tetrahydrodipicolinate succinylase (THDPS), EC 2.3.1.117
   H2O + Succinyl-CoA + 2,3,4,5-Tetrahydrodipicolinate → CoA + N-Succinyl-2-L-amino-6-oxoheptanedioate  (cytosol)
   Genes: dapD
   Rhea 17325, 17326; KEGG R04365; MetaNetX MNXR104806

Genes: dapE, dapF, gabT, puuE, argD, astC, serC, metL, thrA, lysC, asd, lysA, dapD